Gene list: KEGG_ASCORBATE_AND_ALDARATE_METABOLISM
Species: Arabidopsis thaliana
Database: PlantGSEA
Description: Ascorbate and aldarate metabolism

NA
Authors: Liming Lai and Xijin Ge
Collection: KEGG

Genes (31):
ALDH2B4, ALDH2B7, ALDH3I1, ALDH7B4, APX1, APX2, APX3, APX5, APX6, AT4G33670, AT5G21100, ATMDAR2, GLDH, GME, MDAR1, MDAR4, MDHAR, MIOX1, MIOX2, MIOX4, MIOX5, SAPX, sks12, TAPX, TL29,
UDG4, UGD1, UGD2, UGD3, VTC2, VTC4
